Ranitidine
Macaca fascicularis, Comparative Toxicogenomics Database, MeSH D011899

Interactions in context:
- SLC22A8 protein results in increased uptake of Ranitidine (PMID 16291876)
